micall2b (ZFIN:ZDB-GENE-030131-5803)
Organism: Danio rerio
Type: Gene Ontology causal activity model

Annotated activities:
- micall2b acts causally upstream of or within swimming behavior [mutant phenotype: PMID 28416812]